Pathway figure: Intersection between sulfide and butyrate oxidation pathways and the proposed mechanisms for the SQR reaction
Paper: A Catalytic Trisulfide in Human Sulfide Quinone Oxidoreductase Catalyzes Coenzyme A Persulfide Synthesis and Inhibits Butyrate Oxidation. Aaron P. Landry, et al. Cell Chem Biol. ;26(11):1515-1525.e4. PMC6906606, F1

Caption: (A) The canonical SQR reaction utilizes GSH as an acceptor to generate GSSH, with electrons driven into the CoQ10 (Q) pool. ACADS via the electron transferring flavoprotein (ETF), also drives electrons into the Q pool via oxidation of butyrate. We hypothesized that SQR utilizes CoA as an alternate acceptor generating CoA-SSH, which inhibits ACADS and blocks electron flow from butyrate oxidation. PDO (or ETHE1), TST and SO represent persulfide dioxygenase, rhodanese and sulfite oxidase, respectively in the mitochondrial sulfide oxidation pathway. (B) The previously proposed SQR reaction mechanism in which the active site cysteines in the resting enzyme form a disulfide. Cys201 participates in a CT complex with FAD while Cys379 is the sulfane sulfur carrier. (C) A proposal for the SQR-catalyzed oxidative half reaction, informed by our crystal structures, invokes a trisulfide configuration of the active site cysteines. Sulfide addition leads to persulfides on both cysteines. 201Cys-SS− forms a CT complex with FAD while 379Cys-SSH serves as the sulfur donor.
